iUMNK88_1353: Membrane Lipid Metabolism
Organism: Escherichia coli UMNK88
52 reactions and 15 genes.

- Butanoyl-CoA + Flavin adenine dinucleotide oxidized ⇌ Crotonoyl-CoA + Flavin adenine dinucleotide reduced in the cytosol. Acyl-CoA dehydrogenase (butanoyl-CoA) (EC 1.3.99.3, 1.3.8.1, 1.3.99.-, 1.3.3.6, 1.3.8.7), encoded by UMNK88_254.
- (S)-3-Hydroxybutanoyl-CoA ⇌ Crotonoyl-CoA + H2O in the cytosol. 3-hydroxyacyl-CoA dehydratase (3-hydroxybutanoyl-CoA) (EC 4.2.1.150, 4.2.1.17, 4.2.1.55), encoded by fadB or fadJ.
- Flavin adenine dinucleotide oxidized + Hexanoyl-CoA (n-C6:0CoA) ⇌ Flavin adenine dinucleotide reduced + Trans-Hex-2-enoyl-CoA in the cytosol. Acyl-CoA dehydrogenase (hexanoyl-CoA) (EC 1.3.99.3), encoded by UMNK88_254.
- (S)-3-Hydroxyhexanoyl-CoA ⇌ H2O + Trans-Hex-2-enoyl-CoA in the cytosol. 3-hydroxyacyl-CoA dehydratase (3-hydroxyhexanoyl-CoA) (EC 4.2.1.17, 4.2.1.74), encoded by fadB or fadJ.
- Flavin adenine dinucleotide oxidized + Octanoyl-CoA (n-C8:0CoA) ⇌ Flavin adenine dinucleotide reduced + Trans-Oct-2-enoyl-CoA in the cytosol. Acyl-CoA dehydrogenase (octanoyl-CoA) (EC 1.3.99.3, 1.3.99.-, 1.3.3.6, 1.3.8.8, 1.3.8.7), encoded by UMNK88_254.
- (S)-3-Hydroxyoctanoyl-CoA ⇌ H2O + Trans-Oct-2-enoyl-CoA in the cytosol. 3-hydroxyacyl-CoA dehydratase (3-hydroxyoctanoyl-CoA) (EC 4.2.1.17, 4.2.1.74), encoded by fadB or fadJ.
- Decanoyl-CoA (n-C10:0CoA) + Flavin adenine dinucleotide oxidized ⇌ Trans-Dec-2-enoyl-CoA + Flavin adenine dinucleotide reduced in the cytosol. Acyl-CoA dehydrogenase (decanoyl-CoA) (EC 1.3.99.3), encoded by UMNK88_254.
- (S)-3-Hydroxydecanoyl-CoA ⇌ Trans-Dec-2-enoyl-CoA + H2O in the cytosol. 3-hydroxyacyl-CoA dehydratase (3-hydroxydecanoyl-CoA) (EC 4.2.1.17, 4.2.1.74), encoded by fadB or fadJ.
- Dodecanoyl-CoA (n-C12:0CoA) + Flavin adenine dinucleotide oxidized ⇌ Trans-Dodec-2-enoyl-CoA + Flavin adenine dinucleotide reduced in the cytosol. Acyl-CoA dehydrogenase (dodecanoyl-CoA) (EC 1.3.99.3, 1.3.99.-, 1.3.3.6, 1.3.8.8, 1.3.8.7), encoded by UMNK88_254.
- (S)-3-Hydroxydodecanoyl-CoA ⇌ Trans-Dodec-2-enoyl-CoA + H2O in the cytosol. 3-hydroxyacyl-CoA dehydratase (3-hydroxydodecanoyl-CoA) (EC 4.2.1.17, 4.2.1.74), encoded by fadB or fadJ.
- Flavin adenine dinucleotide oxidized + Tetradecanoyl-CoA (n-C14:0CoA) ⇌ Flavin adenine dinucleotide reduced + Trans-Tetradec-2-enoyl-CoA in the cytosol. Acyl-CoA dehydrogenase (tetradecanoyl-CoA) (EC 1.3.99.3, 1.3.8.9, 1.3.99.-, 1.3.3.6, 1.3.8.8, 1.3.8.7), encoded by UMNK88_254.
- Tetradecenoyl-CoA (n-C14:1CoA) ⇌ Trans-Tetradec-2-enoyl-CoA in the cytosol. 3-cis-2-trans-enoyl-CoA isomerase (EC 5.3.3.8), encoded by fadB.
- (S)-3-Hydroxytetradecanoyl-CoA ⇌ H2O + Trans-Tetradec-2-enoyl-CoA in the cytosol. 3-hydroxyacyl-CoA dehydratase (3-hydroxytetradecanoyl-CoA) (EC 4.2.1.17, 4.2.1.74), encoded by fadB or fadJ.
- Flavin adenine dinucleotide oxidized + Stearoyl-CoA (n-C18:0CoA) ⇌ Flavin adenine dinucleotide reduced + Trans-Octadec-2-enoyl-CoA in the cytosol. Acyl-CoA dehydrogenase (octadecanoyl-CoA), encoded by UMNK88_254.
- Octadecenoyl-CoA (n-C18:1CoA) ⇌ Trans-Octadec-2-enoyl-CoA in the cytosol. 3-cis-2-trans-enoyl-CoA isomerase (EC 5.3.3.8), encoded by fadB.
- (S)-3-Hydroxyoctadecanoyl-CoA ⇌ H2O + Trans-Octadec-2-enoyl-CoA in the cytosol. 3-hydroxyacyl-CoA dehydratase (3-hydroxyoctadecanoyl-CoA) (EC 4.2.1.134, 4.2.1.17), encoded by fadB or fadJ.
- Hexadecenoyl-CoA (n-C16:1CoA) ⇌ Trans-Hexadec-2-enoyl-CoA in the cytosol. 3-cis-2-trans-enoyl-CoA isomerase (EC 5.3.3.8), encoded by fadB.
- Flavin adenine dinucleotide oxidized + Palmitoyl-CoA (n-C16:0CoA) ⇌ Flavin adenine dinucleotide reduced + Trans-Hexadec-2-enoyl-CoA in the cytosol. Acyl-CoA dehydrogenase (hexadecanoyl-CoA) (EC 1.3.99.3, 1.3.8.9, 1.3.99.-, 1.3.3.6, 1.3.8.8, 1.3.8.7), encoded by UMNK88_254.
- (S)-3-Hydroxyhexadecanoyl-CoA ⇌ H2O + Trans-Hexadec-2-enoyl-CoA in the cytosol. 3-hydroxyacyl-CoA dehydratase (3-hydroxyhexadecanoyl-CoA) (EC 4.2.1.17, 4.2.1.74), encoded by fadB or fadJ.
- Octadecenoyl-CoA (n-C18:1CoA) → Trans-Octadec-2-enoyl-CoA in the cytosol. 3-cis-2-trans-enoyl-CoA isomerase (EC 5.3.3.8), encoded by fadB.
- Hexadecenoyl-CoA (n-C16:1CoA) → Trans-Hexadec-2-enoyl-CoA in the cytosol. 3-cis-2-trans-enoyl-CoA isomerase (EC 5.3.3.8), encoded by fadB.
- Tetradecenoyl-CoA (n-C14:1CoA) → Trans-Tetradec-2-enoyl-CoA in the cytosol. 3-cis-2-trans-enoyl-CoA isomerase (EC 5.3.3.8), encoded by fadB.
- Acetyl-CoA + ATP + Bicarbonate → ADP + H+ + Malonyl CoA + Phosphate in the cytosol. Acetyl-CoA carboxylase (EC 6.4.1.2), encoded by accA and accD and accB and accC.
- Acyl carrier protein + Malonyl CoA ⇌ Coenzyme A + Malonyl-[acyl-carrier protein] in the cytosol. Malonyl-CoA-ACP transacylase (EC 2.3.1.85, 2.3.1.86, 2.3.1.0, 2.3.1.39, 2.3.1.-), encoded by acpP and fabD.
- Acetyl-ACP + H+ + Malonyl-[acyl-carrier protein] → Acyl carrier protein + Acetoacetyl-ACP + CO2 in the cytosol. Beta-ketoacyl-ACP synthase (EC 2.3.1.180, 2.3.1.85, 2.3.1.86, 2.3.1.179, 2.3.1.-, 2.3.1.41), encoded by UMNK88_2876 or fabF.
- Acyl carrier protein + Acetyl-CoA ⇌ Acetyl-ACP + Coenzyme A in the cytosol. Acetyl-CoA ACP transacylase (EC 2.3.1.180, 2.3.1.85, 2.3.1.86, 2.3.1.179, 2.3.1.-, 2.3.1.38, 2.3.1.41), encoded by acpP and fabH.
- Acetyl-CoA + H+ + Malonyl-[acyl-carrier protein] → Acetoacetyl-ACP + CO2 + Coenzyme A in the cytosol. Beta-ketoacyl-ACP synthase (2) (EC 2.3.1.180), encoded by fabH.
- H+ + Malonyl-[acyl-carrier protein] → Acetyl-ACP + CO2 in the cytosol. Malonyl-ACP decarboxylase (EC 4.1.1.87), encoded by UMNK88_2876.
- 2 Acetyl-CoA ⇌ Acetoacetyl-CoA + Coenzyme A in the cytosol. Acetyl-CoA C-acetyltransferase (EC 2.3.1.9), encoded by UMNK88_2773 or fadI or fadA.
- Acetoacetyl-CoA + H+ + Nicotinamide adenine dinucleotide - reduced ⇌ (S)-3-Hydroxybutanoyl-CoA + Nicotinamide adenine dinucleotide in the cytosol. 3-hydroxyacyl-CoA dehydrogenase (acetoacetyl-CoA) (EC 1.1.1.35), encoded by fadB or fadJ.
- (S)-3-Hydroxybutanoyl-CoA + Nicotinamide adenine dinucleotide → Acetoacetyl-CoA + H+ + Nicotinamide adenine dinucleotide - reduced in the cytosol. 3-hydroxyacyl-CoA dehydrogenase (acetoacetyl-CoA) (EC 1.1.1.35), encoded by fadB or fadJ.
- Acetyl-CoA + Butanoyl-CoA ⇌ 3-Oxohexanoyl-CoA + Coenzyme A in the cytosol. Acetyl-CoA C-acyltransferase (butanoyl-CoA) (r) (EC 2.3.1.9, 2.3.1.16), encoded by fadI or fadA.
- 3-Oxohexanoyl-CoA + H+ + Nicotinamide adenine dinucleotide - reduced ⇌ (S)-3-Hydroxyhexanoyl-CoA + Nicotinamide adenine dinucleotide in the cytosol. 3-hydroxyacyl-CoA dehydrogenase (3-oxohexanoyl-CoA) (EC 1.1.1.35, 1.1.1.211), encoded by fadB or fadJ.
- (S)-3-Hydroxyhexanoyl-CoA + Nicotinamide adenine dinucleotide → 3-Oxohexanoyl-CoA + H+ + Nicotinamide adenine dinucleotide - reduced in the cytosol. 3-hydroxyacyl-CoA dehydrogenase (3-oxohexanoyl-CoA) (EC 1.1.1.35, 1.1.1.211), encoded by fadB or fadJ.
- Acetyl-CoA + Hexanoyl-CoA (n-C6:0CoA) ⇌ 3-Oxooctanoyl-CoA + Coenzyme A in the cytosol. Acetyl-CoA C-acyltransferase (hexanoyl-CoA) (r) (EC 2.3.1.9), encoded by fadI or fadA.
- 3-Oxooctanoyl-CoA + H+ + Nicotinamide adenine dinucleotide - reduced ⇌ (S)-3-Hydroxyoctanoyl-CoA + Nicotinamide adenine dinucleotide in the cytosol. 3-hydroxyacyl-CoA dehydrogenase (3-oxooctanoyl-CoA) (EC 1.1.1.35, 1.1.1.211), encoded by fadB or fadJ.
- (S)-3-Hydroxyoctanoyl-CoA + Nicotinamide adenine dinucleotide → 3-Oxooctanoyl-CoA + H+ + Nicotinamide adenine dinucleotide - reduced in the cytosol. 3-hydroxyacyl-CoA dehydrogenase (3-oxooctanoyl-CoA) (EC 1.1.1.35, 1.1.1.211), encoded by fadJ or fadB.
- Acetyl-CoA + Octanoyl-CoA (n-C8:0CoA) ⇌ 3-Oxodecanoyl-CoA + Coenzyme A in the cytosol. Acetyl-CoA C-acyltransferase (octanoyl-CoA) (r) (EC 2.3.1.9, 2.3.1.16), encoded by fadI or fadA.
- 3-Oxodecanoyl-CoA + H+ + Nicotinamide adenine dinucleotide - reduced ⇌ (S)-3-Hydroxydecanoyl-CoA + Nicotinamide adenine dinucleotide in the cytosol. 3-hydroxyacyl-CoA dehydrogenase (3-oxodecanoyl-CoA) (EC 1.1.1.35, 1.1.1.211), encoded by fadB or fadJ.
- (S)-3-Hydroxydecanoyl-CoA + Nicotinamide adenine dinucleotide → 3-Oxodecanoyl-CoA + H+ + Nicotinamide adenine dinucleotide - reduced in the cytosol. 3-hydroxyacyl-CoA dehydrogenase (3-oxodecanoyl-CoA) (EC 1.1.1.35, 1.1.1.211), encoded by fadB or fadJ.
- Acetyl-CoA + Decanoyl-CoA (n-C10:0CoA) ⇌ 3-Oxododecanoyl-CoA + Coenzyme A in the cytosol. Acetyl-CoA C-acyltransferase (decanoyl-CoA) (r) (EC 2.3.1.9), encoded by fadI or fadA.
- 3-Oxododecanoyl-CoA + H+ + Nicotinamide adenine dinucleotide - reduced ⇌ (S)-3-Hydroxydodecanoyl-CoA + Nicotinamide adenine dinucleotide in the cytosol. 3-hydroxyacyl-CoA dehydrogenase (3-oxododecanoyl-CoA) (EC 1.1.1.35, 1.1.1.211), encoded by fadB or fadJ.
- (S)-3-Hydroxydodecanoyl-CoA + Nicotinamide adenine dinucleotide → 3-Oxododecanoyl-CoA + H+ + Nicotinamide adenine dinucleotide - reduced in the cytosol. 3-hydroxyacyl-CoA dehydrogenase (3-oxododecanoyl-CoA) (EC 1.1.1.35, 1.1.1.211), encoded by fadB or fadJ.
- Acetyl-CoA + Dodecanoyl-CoA (n-C12:0CoA) ⇌ 3-Oxotetradecanoyl-CoA + Coenzyme A in the cytosol. Acetyl-CoA C-acyltransferase (dodecanoyl-CoA) (r) (EC 2.3.1.9, 2.3.1.16), encoded by fadI or fadA.
- 3-Oxotetradecanoyl-CoA + H+ + Nicotinamide adenine dinucleotide - reduced ⇌ (S)-3-Hydroxytetradecanoyl-CoA + Nicotinamide adenine dinucleotide in the cytosol. 3-hydroxyacyl-CoA dehydrogenase (3-oxotetradecanoyl-CoA) (EC 1.1.1.35, 1.1.1.211), encoded by fadB or fadJ.
- (S)-3-Hydroxytetradecanoyl-CoA + Nicotinamide adenine dinucleotide → 3-Oxotetradecanoyl-CoA + H+ + Nicotinamide adenine dinucleotide - reduced in the cytosol. 3-hydroxyacyl-CoA dehydrogenase (3-oxotetradecanoyl-CoA) (EC 1.1.1.35, 1.1.1.211), encoded by fadB or fadJ.
- Acetyl-CoA + Tetradecanoyl-CoA (n-C14:0CoA) ⇌ 3-Oxohexadecanoyl-CoA + Coenzyme A in the cytosol. Acetyl-CoA C-acyltransferase (tetradecanoyl-CoA) (r) (EC 2.3.1.9, 2.3.1.16, 2.3.1.155), encoded by fadI or fadA.
- 3-Oxohexadecanoyl-CoA + H+ + Nicotinamide adenine dinucleotide - reduced ⇌ (S)-3-Hydroxyhexadecanoyl-CoA + Nicotinamide adenine dinucleotide in the cytosol. 3-hydroxyacyl-CoA dehydrogenase (3-oxohexadecanoyl-CoA) (EC 1.1.1.35, 1.1.1.211), encoded by fadB or fadJ.
- (S)-3-Hydroxyhexadecanoyl-CoA + Nicotinamide adenine dinucleotide → 3-Oxohexadecanoyl-CoA + H+ + Nicotinamide adenine dinucleotide - reduced in the cytosol. 3-hydroxyacyl-CoA dehydrogenase (3-oxohexadecanoyl-CoA) (EC 1.1.1.35, 1.1.1.211), encoded by fadB or fadJ.
- 3-Oxooctadecanoyl-CoA + Coenzyme A ⇌ Acetyl-CoA + Palmitoyl-CoA (n-C16:0CoA) in the cytosol. Acetyl-CoA acyltransferase (hexadecanoyl-CoA), (r), encoded by fadI or fadA.
- 3-Oxooctadecanoyl-CoA + H+ + Nicotinamide adenine dinucleotide - reduced ⇌ (S)-3-Hydroxyoctadecanoyl-CoA + Nicotinamide adenine dinucleotide in the cytosol. 3-hydroxyacyl-CoA dehydrogenase (3-oxooctadecanoyl-CoA), peroxisomal (EC 1.1.1.35), encoded by fadB or fadJ.
- (S)-3-Hydroxyoctadecanoyl-CoA + Nicotinamide adenine dinucleotide → 3-Oxooctadecanoyl-CoA + H+ + Nicotinamide adenine dinucleotide - reduced in the cytosol. 3-hydroxyacyl-CoA dehydrogenase (3-oxooctadecanoyl-CoA) (EC 1.1.1.35), encoded by fadB or fadJ.

Genes: accA, accD, accB, accC, UMNK88_2773, fadI, fadA, UMNK88_254, acpP, fabH, fadB, fadJ, UMNK88_2876, fabF, fabD